RHEA:54708: N-terminal N,N-dimethyl-L-alanyl-L-prolyl-L-lysyl-[protein] + S-adenosyl-L-methionine = N-terminal N,N,N-trimethyl-L-alanyl-L-prolyl-L-lysyl-[protein] + S-adenosyl-L-homocysteine + H(+)

Left side:
- N-terminal N,N-dimethyl-L-alanyl-L-prolyl-L-lysyl-[protein]: GENERIC:13970; reactive part N-terminal N,N-dimethyl-L-alanyl-L-prolyl-L-lysine residue (CHEBI:138286)
- S-adenosyl-L-methionine [S-adenosyl-L-methionine zwitterion]: CHEBI:59789; formula C15H23N6O5S, charge 1; SMILES C[S+](CC[C@H]([NH3+])C(=O)[O-])C[C@H]1O[C@@H](n2cnc3c(N)ncnc32)[C@H](O)[C@@H]1O
Right side:
- N-terminal N,N,N-trimethyl-L-alanyl-L-prolyl-L-lysyl-[protein]: GENERIC:13971; reactive part N-terminal N,N,N-trimethyl-L-alanyl-L-prolyl-L-lysine residue (CHEBI:138315)
- S-adenosyl-L-homocysteine [S-adenosyl-L-homocysteine zwitterion]: CHEBI:57856; formula C14H20N6O5S, charge 0; SMILES Nc1ncnc2c1ncn2[C@@H]1O[C@H](CSCC[C@H]([NH3+])C(=O)[O-])[C@@H](O)[C@H]1O
- H(+) [hydron]: CHEBI:15378; formula H, charge 1; SMILES [H+]
Reaction SMILES (left to right): *C(=O)[C@H](CCCC[NH3+])NC(=O)[C@@H]1CCCN1C(=O)[C@H](C)[NH+](C)C.C[S+](CC[C@H]([NH3+])C(=O)[O-])C[C@H]1O[C@@H](N2C=NC3=C2N=CN=C3N)[C@H](O)[C@@H]1O>>*C(=O)[C@H](CCCC[NH3+])NC(=O)[C@@H]1CCCN1C(=O)[C@H](C)[N+](C)(C)C.NC1=NC=NC2=C1N=CN2[C@@H]1O[C@H](CSCC[C@H]([NH3+])C(=O)[O-])[C@@H](O)[C@H]1O.[H+]
Status: approved, chemically balanced.
Cross-references: MetaCyc RXN-13224
Comment: RHEA:54708 part of RHEA:54712

Literature: PMID:20668449, PMID:26543159
